Are microRNAs Important Players in HIV-1 Infection? An Update
Are microRNAs Important Players in HIV-1 Infection? An Update. Muthukumar Balasubramaniam, et al. Viruses. 2018 Mar;10(3):110. PMC5869503, F1

Schematic representation of the canonical microRNA (miRNA) biogenesis pathway in humans: The RNA Polymerase II transcribes the nuclear chromosome-encoded miRNA gene into primary miRNA (pri-miRNA) that comprises a stem, a terminal loop, and single-stranded 5′ and 3′ RNA tails. The nuclear microprocessor complex-resident Drosha, in concert with its cofactor DGCR8, recognizes the pri-miRNA and cleaves asymmetrically at defined sites in the stem. The released stem-loop structure termed precursor miRNA (pre-miRNA) is then transported to the cytoplasm by the Exportin 5-RanGTP protein complex. The cytoplasmic Dicer, in concert with potential cofactors like transactivating response RNA-binding protein (TRBP) and protein activator of the interferon-induced protein kinase (PACT), recognizes the 2-nucleotide 3′ overhang and/or the 5′ phosphorylated end of the pre-miRNA and cleaves at a defined distance from those termini. The ensuing asymmetric ~22-nucleotides-long miRNA duplex, marked by the 5′ monophosphate and a 2-nt 3′ overhang on both strands, is then loaded onto the AGO protein complex in an ATP-dependent process aided by chaperones and co-chaperones. The miRNA duplexes are then unwound and one of the strands (passenger strand), selected on the basis of 5′ nucleotide composition and thermodynamic stability, concomitantly undergoes dissociation or degradation. The resultant mature miRNA (guide strand), in the context of the effector nucleoprotein complex called miRNA-induced silencing complex (miRISC), then binds the target mRNA leading to translational suppression or mRNA deadenylation or mRNA degradation.
